MNXR173483: R06203

Reaction: alpha-D-xylose (MNXM146363) = 1,4-beta-D-Xylan (MNXM741418) + H2O (WATER)
Not balanced or not checked.
EC numbers: 3.2.1.37 (xylan 1,4-beta-xylosidase)

The same reaction in each source database:
- ModelSEED rxn15600 (R06203): alpha-D-Xylose = H2O + 1,4-beta-D-Xylan
